Toll-like receptors in skin infectious and inflammatory diseases
Toll-like receptors in skin infectious and inflammatory diseases. Yuping Lai, et al. Infect Disord Drug Targets. ;8(3):144-155. PMC2744356, Fig 1

Upon the stimulation by cognate ligands, all TLRs, except for TLR3, recruit MyD88, IRAKs and TRAF6 to activate TLR signaling. Subsequently, TLR signaling diverges at TRAF6 to two different pathways to produce inflammatory cytokines. However, TLR3 utilizes TRIF for the activation of the TRIF-dependent pathway to produce type I interferons and inflammatory cytokines.

Text mining of the figure suggests these Homo sapiens genes: TLR4, TLR2, TLR6, TLR5, MYD88, TLR8, TLR7, TLR3, TLR9, IRAK1, TRAF6, TBK1, IRF3
